Phenmetrazine Drug Metabolism Action Pathway (SMP0143268)

Organism: Homo sapiens
Category: Metabolite Pathway / Drug Action

Compounds and other labels in the diagram
Phenmetrazine